A lipid-related gene of Arabidopsis thaliana (LIPID MAPS Proteome Database).

EC Number: 6.2.1.3
Catalytic Activity: ATP + a long-chain fatty acid + CoA = AMP + diphosphate + an acyl-CoA. {ECO:0000269 PubMed:12177484}.
Cofactor: Name=Mg(2+); Xref=ChEBI:CHEBI:18420; Evidence={ECO:0000250};
Function: Activation of long-chain fatty acids for both synthesis of cellular lipids, and degradation via beta-oxidation. Preferentially uses palmitate, palmitoleate, oleate and linoleate.
Pathway: Lipid metabolism; fatty acid metabolism.
Similarity: Belongs to the ATP-dependent AMP-binding enzyme family. {ECO:0000305}.
KEGG pathways: Fatty acid biosynthesis; Fatty acid degradation; Peroxisome
GO function: ATP binding (IEA); long-chain fatty acid-CoA ligase activity (IDA)
GO process: fatty acid metabolic process (TAS)
Domains: AMP-binding, conserved site; AMP-dependent synthetase/ligase

Together, these records describe AT4G11030, long-chain acyl-CoA synthetase (Arabidopsis thaliana).